Reaction: carbamoyl-phosphate:20-O-methyl-19-chloroproansamitocin carbamoyltransferase
KEGG reaction R09853

Equation
20-O-Methyl-19-chloroproansamitocin + Carbamoyl phosphate <=> N-Demethyl-desepoxymaytansinol + Orthophosphate

Compounds
  Orthophosphate (C00009, H3PO4)
  Carbamoyl phosphate (C00169, CH4NO5P)
  20-O-Methyl-19-chloroproansamitocin (C20135, C26H34ClNO6)
  N-Demethyl-desepoxymaytansinol (C20136, C27H35ClN2O7)

Substrate-product pairs
  20-O-Methyl-19-chloroproansamitocin / N-Demethyl-desepoxymaytansinol (RC02840)

Pathways
  Biosynthesis of ansamycins (map01051)
  Biosynthesis of secondary metabolites (map01110)

Enzymes
  (EC 2.1.3.-)

Orthologs
  7-O-carbamoyltransferase (asm21, K16035)
